hsa-miR-539-5p
Organism: Homo sapiens
Identifier: MIMAT0003163

Regulation collected from pathway and interaction resources:
AR (Androgen receptor) induces transcription of hsa-miR-539-5p [TransmiR; PMID 27869170]
HNF4A (Hepatocyte nuclear factor 4-alpha) induces transcription of hsa-miR-539-5p [TransmiR; PMID 23775631]